Canonical Wnt B catenin signaling pathway
Role of sclerostin in bone and cartilage and its potential as a therapeutic target in bone diseases. E. Michael Lewiecki. Ther Adv Musculoskelet Dis. 2014 Apr;6(2):48-57. PMC3956136, F1

Canonical Wnt β catenin signaling pathway. When a Wnt ligand binds its low-density lipoprotein receptor related protein (LRP5/6) Frizzled (Fzd) coreceptors on the cell surface of osteoblasts, Disheveled (Dvl) is activated, which inhibits glycogen synthase kinase 3β (GSK3β) from phosphorylating β catenin. The cytoplasmic level of β catenin consequently rises, and β catenin translocates into the nucleus to bind with transcriptional factors T-cell factor (Tcf)/lymphoid enhancer-binding factor (Lef-1), upregulating the target gene expression. (Reproduced from )

Candidate Homo sapiens genes, from OCR of the figure and alias matching: LRP6, LRP5, GSK3B, APC, CTNNB1
